Organisms with evidence: Citrus maxima, Petroselinum crispum, Cicer arietinum
Source: PlantCyc 17.0

Reaction steps:
1. UDP-α-D-glucose + apigenin => apigenin 7-O-β-D-glucoside + UDP + H+ (EC 2.4.1.81)
   enzyme: flavone 7-O-synthase-β-glucosyltransferase [Petroselinum crispum], gene not recorded (protein flavone 7-O-β-glucosyltransferase); evidence: PMID 5058406. Note: Catelizes the addition of glucose moiety to a number of flavones, flavanones and flavonols
2. apigenin 7-O-β-D-glucoside + UDP-α-D-glucose => apigenin-7-O-gentiobioside + UDP + H+ (EC 2.4.1)
   enzyme: apigenin-7-O-glucoside 1,6-glucosyltransferase [Catharanthus roseus], encoded by UGT3; activated by (-)-methyl jasmonate; evidence: PMID 19561332. Note: The cDNA encoding a flavonoid glucoside 1,6-glucosyltransferase was identified from a cDNA library of methyl jasmonate induced Catharanthus roseus cultured cells. The cDNA was expressed in Escherichia coli, purified and characterized with regard to molecular function and catalytic properties. The flavonoid glucoside 1,6-glucosyltransferase (UGT3) was able to catalyze the sequential sugar chain elongation of quercetin-3-glucoside to yield, over time, quercetin-3-gentiobioside, quercetin-3-gentiotrioside and quercetin-3-gentiotetraside. UGT3 only exhibited activity with β-D-glucose and catalyzed the 1,6-addition of β-D-glucose to another β-D-glucose molecule, hence forming gentiosides of varying length. The enzyme did not work on aglycones but accepted a broader spectrum of glucosylated phenolics including flavonole, flavone, isoflavone, polyketide and lignans. It appears that with regard to turnover efficiency (Kcat) the number of hydroxyl groups on ring B influences the enzyme activity. The glucosidic conversion of flavonoids with single 4'-OH groups on the B-ring was more efficient than with flavonoids possessing multiple hydroxyl groups. These results indicate that UGT3 recognizes both aglycone and glycone structure of potential substrates. A homology-based model structure of UGT3 docked with quercetin-3-glucoside and β-D-glucose indicated the importance of His125 and Asn206 for providing a wide enough pocket for the flavonoid glucosides to bind. His125 was also involved in the acceptor stabilization in the active center. UGT3 transcripts were only detected in leaves of Catharanthus roseus. The in vivo function of UGT3 as flavonoid glucosyltransferase remains to be shown as flavonoid gentiosides have not yet been reported from Catharanthus indicating another or additional function of the glucosyltransferase in xenobitics detoxification.
3. apigenin 7-O-β-D-glucoside + UDP-D-apiose => H+ + apigenin 7-O-[β-D-apiosyl-(1→2)-β-D-glucoside] + UDP (EC 2.4.2.25)
   enzyme: flavone apiosyltransferase [Petroselinum crispum], gene not recorded; evidence: PMID 4650134
   follows step 1
4. apigenin 7-O-β-D-glucoside + UDP-β-L-rhamnose => H+ + apigenin 7-O-neohesperidoside + UDP (EC 2.4.1.236)
   enzyme: flavanone 7-O-glucoside 2"-O-β-L-rhamnosyltransferase [Citrus maxima], gene not recorded
   follows step 1
5. apigenin 7-O-β-D-glucoside + malonyl-CoA => apigenin 7-O-(6-malonyl-β-D-glucoside) + coenzyme A (EC 2.3.1.115)
   enzyme: isoflavone-7-O-β-glucoside 6"-O-malonyltransferase [Petroselinum crispum], gene not recorded
   enzyme: isoflavone-7-O-β-glucoside 6"-O-malonyltransferase [Cicer arietinum], gene not recorded
   follows step 1

Genes (1): UGT3

Pathway name: apigenin glycosides biosynthesis

Identifier: PWY-6010
Pathway class: Flavone Biosynthesis
Linked pathways: apigenin -> luteolin biosynthesis
Expected taxonomic range: Viridiplantae
References: PMID 5058406, 6497385, 1939145, 16137727, 11130659, 12224601, 18645020

Summary:
Flavonoids are highly diverse class of plant secondary metabolites (with about 9000 compounds have been identified so far [PMID 16137727] synthesized by the phenylpropanoid pathway. They exhibit a wide range of biological functions in higher plants such as UV protection, flower coloration, and antimicrobial activity [PMID 11130659]. They also exhibit antioxidant and anticancer properties [PMID 12224601] [PMID 18645020]. Flavones Flavones are a class of flavonoid synthesized from flavanones as the direct biosynthetical precursor. Flavone formation in various tissues of a wide range of higher and lower plant species is catalyzed by the flavone synthase belong to the plant cytochrome P450 superfamily[PMID 18645020]. The flavones can be classified into several subgroups Based on (i) hydroxylation, (ii) O-methylation, (iii) C-methylation, (iv) isoprenylation, or (v) methylenedioxy substitutions. Flavones mostly occur as 7-O-glycosides, but substitution can be found at any other hydroxylated position also
